chromium hexavalent ion
Bos taurus, Comparative Toxicogenomics Database, MeSH C074702

Interactions in context:
- CAT protein results in decreased susceptibility to chromium hexavalent ion (PMID 18729091)
